Pathway: UDP-N-acetyl-alpha-D-glucosamine biosynthesis
Organism: Polaromonas sp. (strain JS666 / ATCC BAA-500)

Class: Nucleotide-sugar biosynthesis

Sub-pathway: N-acetyl-alpha-D-glucosamine 1-phosphate from alpha-D-glucosamine 6-phosphate (route II)
Step 2 of 2: Bifunctional protein GlmU, gene glmU (Bpro_0671), UniProt Q12FR3, EC 2.7.7.23, 2.3.1.157
  alpha-D-glucosamine 1-phosphate + acetyl-CoA = N-acetyl-alpha-D-glucosamine 1-phosphate + CoA + H(+) [RHEA:13725]
  N-acetyl-alpha-D-glucosamine 1-phosphate + UTP + H(+) = UDP-N-acetyl-alpha-D-glucosamine + diphosphate [RHEA:13509]
  Cofactors: Mg(2+)
  Location: Cytoplasm
  Evidence for the pathway: by sequence model

Sub-pathway: UDP-N-acetyl-alpha-D-glucosamine from N-acetyl-alpha-D-glucosamine 1-phosphate
Step 1 of 1: Bifunctional protein GlmU, gene glmU (Bpro_0671), UniProt Q12FR3, EC 2.7.7.23, 2.3.1.157
  alpha-D-glucosamine 1-phosphate + acetyl-CoA = N-acetyl-alpha-D-glucosamine 1-phosphate + CoA + H(+) [RHEA:13725]
  N-acetyl-alpha-D-glucosamine 1-phosphate + UTP + H(+) = UDP-N-acetyl-alpha-D-glucosamine + diphosphate [RHEA:13509]
  Cofactors: Mg(2+)
  Location: Cytoplasm
  Function: Catalyzes the last two sequential reactions in the de novo biosynthetic pathway for UDP-N-acetylglucosamine (UDP-GlcNAc). The C-terminal domain catalyzes the transfer of acetyl group from acetyl coenzyme A to glucosamine-1-phosphate (GlcN-1-P) to produce N-acetylglucosamine-1-phosphate (GlcNAc-1-P), which is converted into UDP-GlcNAc by the transfer of uridine 5-monophosphate (from uridine 5-triphosphate), a reaction catalyzed by the N-terminal domain.
  Evidence for the pathway: by sequence model
